Pathway: malonyl-CoA biosynthesis
Organism: Latilactobacillus sakei subsp. sakei (strain 23K) (Lactobacillus sakei subsp. sakei)

Class: Lipid metabolism

Sub-pathway: malonyl-CoA from acetyl-CoA
Step 1 of 1: Acetyl-coenzyme A carboxylase carboxyl transferase subunit beta, gene accD (LCA_0821), UniProt Q38XF6, EC 2.1.3.15
  N(6)-carboxybiotinyl-L-lysyl-[protein] + acetyl-CoA = N(6)-biotinyl-L-lysyl-[protein] + malonyl-CoA [RHEA:54728]
  Cofactors: Zn(2+)
  Location: Cytoplasm
  Evidence for the pathway: by sequence model
